MNXR157870: Metabolism (Formation/Degradation) of GlyHisLys

Reaction: L-histidine + L-lysine + glycine = Glycyl-Histidyl-Lysine + 2 H2O
Mass and charge balanced.
Compounds:
- L-histidine (MNXM1107769; chebi:57595), C6H9N3O2, charge 0, SMILES [NH3+][C@@H](CC1=CNC=N1)C(=O)[O-]
- L-lysine (MNXM1364268; chebi:32551), C6H15N2O2, charge 1, SMILES [NH3+]CCCC[C@H]([NH3+])C(=O)[O-]
- glycine (MNXM29; chebi:57305), C2H5NO2, charge 0, SMILES [NH3+]CC(=O)[O-]
- Glycyl-Histidyl-Lysine (MNXM744724; biggM:glyhislys), C14H25N6O4, charge 1, SMILES NCC(=O)N[C@@H](CC1=CNC=N1)C(=O)N[C@H](CCCC[NH3+])C(=O)O
- H2O (WATER; mnx:WATER), H2O, charge 0, SMILES [H]O[H]

The same reaction in each source database:
- BiGG GLYHISLYSr (Metabolism (Formation/Degradation) of GlyHisLys): Glycine + L-Histidine + L-Lysine = 2 H2O H2O + Glycyl-Histidyl-Lysine
- VMH GLYHISLYSr: 2 Water + Glycyl-Histidyl-Lysine => Glycine + L-lysine + L-histidine
